Zake2021 - PBPK model of metformin in mice: single dose peroral (BioModels BIOMD0000001027)

Organism: Mus sp.
Publication: PMID 33826656, doi:10.1371/journal.pone.0249594
Annotated as: NCIT:C38288

This model is supplementary material of publication "Physiologically based metformin pharmacokinetics model of mice and scale-up to humans for the estimation of concentrations in various tissues" by Darta Maija Zake, Linda Zaharenko, Janis Kurlovics, Vitalijs Komasilovs, Janis Klovins and Egils Stalidzans.
The model is pre-set for simulation of a single peroral dose.
This is a whole-body model representing the pharmacokinetics of metformin in the mouse body. The model is in the form of ordinary differential equations and describes metformin concentration in 20 compartments.
The model consists of 20 compartments (“Compartments” in COPASI model) describing various tissues or tissue sub-compartments and body fluids of metformin action (venous and arterial plasma, intestine, kidney, heart, fat, muscle, brain, lungs, stomach, liver, portal vein, remainder urine and feces). Body weight and the weight of all compartments is expressed as a volume in mL and for the calculations it is assumed that 1mL = 1g. The volumes of most compartments are calculated as a fraction of the body weight/volume, and the fractions are determined from literature data, the volumes of the stomach lumen and intestine lumen are fixed and do not change depending on the body weight. Similarly, the volume of external urine and feces is set to 1mL, but those are “volumeless” compartments as they are only necessary for the calculation of metformin amount, not concentration.
The model consists of 20 species (“Species” in COPASI model) that correspond to the metformin concentrations in the 20 compartments. The initial concentrations for all the species are 0 nmol/mL as metformin is not produced in the body and can only be detected after dose administration.
The model consists of 33 reactions – they describe the transport processes of metformin in the body. The reactions include local parameters that are involved only in that particular reaction and global parameters – parameters that are used in multiple reactions or are calculated depending on another parameter e.g. scale-up coefficients.
The model consists of 52 global quantities – parameters involved in multiple reactions or necessary for another parameter calculation:
1.Parameters describing metformin dose – either in peroral (Metformin Dose in Lumen in mg) or intravenous (Metformin Dose in Plasma in mg).
2.Parameter describing mice physiology – body weight (in mL), cardiac output, blood flow to different compartments described as Q”compartment_name” (for example Qliver describes blood flow to the liver compartment). Qgfr refers to the glomerular filtration rate.
3.Tissue:plasma partition coefficients (Ktp) that are necessary for the scale-up to humans.
4.Parameters involved in the calculation of metformin amount in mg, these parameters are named mg”Compartment_name” (for example mgLiver describes the metformin amount in mg in the liver tissues).
The time points of dose release are defined as “events” in COPASI and can be changed as necessary.
Time course simulations can be accessed through the section “Time Course” in this section the time duration and intervals can be changed. When time-course simulations are run three plots are created – Metformin amount in the 20 compartments, metformin concentrations in the compartments and reaction fluxes of all the reactions (see “Output Specifications” -> “Plots” to activate or deactivate plots).

Compartments: IntestineLumen (size 0.6) ; Liver (size 1.50975) ; KidneyPlasma (size 0.154) NCIT:C13356; Remainder (size 9.85875) NCIT:C37895; PlasmaVenous (size 1.03125) ; Urine (size 1) ; Feces (size 1) ; Heart (size 0.1375) ; Muscle (size 10.56) ; Brain (size 0.45375) ; Adipose (size 1.925) ; PlasmaArterial (size 0.34375) ; Lung (size 0.20075) ; PortalVein (size 0.1595) ; Stomach (size 0.165) ; IntestineEnterocytes (size 0.06875) BTO:0000398, BTO:0000648; KidneyTissue (size 0.154) NCIT:C12801; IntestineVascular (size 0.627) NCIT:C13311, BTO:0000648; StomachLumen (size 0.4) ; KidneyTubular (size 0.154) 

Species
- mLiver: in Liver; initial 0
- mKidneyPlasma: in KidneyPlasma; initial 0; NCIT:C13356
- mRemainder: in Remainder; initial 0; NCIT:C37895
- mPlasmaVenous: in PlasmaVenous; initial 0
- mHeart: in Heart; initial 0
- mMuscle: in Muscle; initial 0
- mAdipose: in Adipose; initial 0
- mBrain: in Brain; initial 0
- mFeces: in Feces; initial 0
- mUrine: in Urine; initial 0
- mIntestineLumen: in IntestineLumen; initial 0
- mPlasmaArterial: in PlasmaArterial; initial 0
- mLung: in Lung; initial 0
- mPortalVein: in PortalVein; initial 0
- mStomach: in Stomach; initial 0
- mIntestineEnterocytes: in IntestineEnterocytes; initial 0; BTO:0000398; BTO:0000648
- mKidneyTissue: in KidneyTissue; initial 0; NCIT:C12801
- mIntestineVascular: in IntestineVascular; initial 0; NCIT:C13311; BTO:0000648
- mStomachLumen: in StomachLumen; initial 0
- mKidneyTubular: in KidneyTubular; initial 0

Reactions
1. 03.5. IntestineVascular -> PortalVein: mIntestineVascular => mPortalVein
   rate = Flow_from_organ(QIntestineVascular, mIntestineVascular / IntestineVascular, Ktp_IntestineVascular)
   GO:0015893
2. 06.3. Liver -> PlasmaVenous: mLiver => mPlasmaVenous
   rate = Flow_from_organ(QLiverOut, mLiver / Liver, Ktp_Liver)
   GO:0015893
3. 13.2. KidneyPlasma -> PlasmaVenous: mKidneyPlasma => mPlasmaVenous
   rate = Flow_from_organ(QKidney, mKidneyPlasma / KidneyPlasma, Ktp_Kidney)
   GO:0015893
4. 09.2. Muscle -> PlasmaVenous: mMuscle => mPlasmaVenous
   rate = Flow_from_organ(QMuscle, mMuscle / Muscle, Ktp_Muscle)
   GO:0015893
5. 12.2. Remainder -> PlasmaVenous: mRemainder => mPlasmaVenous
   rate = Flow_from_organ(QRemainder, mRemainder / Remainder, Ktp_Remainder)
   GO:0015893
6. 02. IntestineLumen -> Feces: mIntestineLumen => mFeces
   rate = k1 * mIntestineLumen / IntestineLumen
   with k1 = 0.177684
   GO:0015893
7. 13.1. PlasmaArterial -> KidneyPlasma: mPlasmaArterial => mKidneyPlasma
   rate = Flow(QKidney, mPlasmaArterial / PlasmaArterial)
   GO:0015893
8. 09.1. PlasmaArterial -> Muscle: mPlasmaArterial => mMuscle
   rate = Flow(QMuscle, mPlasmaArterial / PlasmaArterial)
   GO:0015893
9. 12.1. PlasmaArterial -> Remainder: mPlasmaArterial => mRemainder
   rate = Flow(QRemainder, mPlasmaArterial / PlasmaArterial)
   GO:0015893
10. 13.3. KidneyPlasma -> KidneyTubular: mKidneyPlasma => mKidneyTubular
   rate = Glomerular(mArterialPlasma__for_kidney, Qgfr)
   GO:0015893
11. 06.2. PortalVein -> Liver: mPortalVein => mLiver
   rate = Flow(QPortalVeinOut, mPortalVein / PortalVein)
   GO:0015893
12. 05.1. PlasmaArterial -> Stomach: mPlasmaArterial => mStomach
   rate = Flow(QStomach, mPlasmaArterial / PlasmaArterial)
   GO:0015893
13. 05.2. Stomach -> PortalVein: mStomach => mPortalVein
   rate = Flow_from_organ(QStomach, mStomach / Stomach, Ktp_Stomach)
   GO:0015893
14. 04. PlasmaArterial -> PortalVein: mPlasmaArterial => mPortalVein
   rate = Flow(QPortalVein, mPlasmaArterial / PlasmaArterial)
   GO:0015893
15. 03.1. PlasmaArterial -> IntestineVascular: mPlasmaArterial => mIntestineVascular
   rate = Flow(QIntestineVascular, mPlasmaArterial / PlasmaArterial)
   GO:0015893
16. 06.1. PlasmaArterial -> Liver: mPlasmaArterial => mLiver
   rate = Flow(QLiverArtery, mPlasmaArterial / PlasmaArterial)
   GO:0015893
17. 03.2. IntestineLumen -> IntestineEnterocytes (PMAT OCT3): mIntestineLumen => mIntestineEnterocytes
   rate = Henri_Michaelis_Menten__irreversible(mIntestineLumen / IntestineLumen, Km, V)
   with Km = 900, V = 1271
   GO:0015893
18. 03.4. IntestineLumen -> IntestineVascular (Saturable): mIntestineLumen => mIntestineVascular
   rate = Henri_Michaelis_Menten__irreversible(mIntestineLumen / IntestineLumen, Km, V)
   with Km = 60, V = 19.2
   GO:0015893
19. 03.3. IntestineEnterocytes -> IntestineVascular (OCT1): mIntestineEnterocytes => mIntestineVascular
   rate = Henri_Michaelis_Menten__irreversible(mIntestineEnterocytes / IntestineEnterocytes, Km, V)
   with Km = 12300, V = 495
   GO:0015893
20. 13.4. KidneyPlasma -> KidneyTissue: mKidneyPlasma => mKidneyTissue
   rate = Henri_Michaelis_Menten__irreversible(mKidneyPlasma / KidneyPlasma, Km, V)
   with Km = 1380, V = 87339.5
   GO:0015893
21. 13.5. KidneyTissue -> KidneyTubular: mKidneyTissue => mKidneyTubular
   rate = Henri_Michaelis_Menten__irreversible(mKidneyTissue / KidneyTissue, Km, V)
   with Km = 230, V = 3000
   GO:0015893
22. 01. StomachLumen  -> IntestineLumen: mStomachLumen => mIntestineLumen
   rate = k1 * mStomachLumen / StomachLumen
   with k1 = 3.16214
   GO:0015893
23. 07.2. Lung -> PlasmaArterial: mLung => mPlasmaArterial
   rate = Flow_from_organ(Cardiac_Output, mLung / Lung, Ktp_Lung)
   GO:0015893
24. 07.1. PlasmaVenous -> Lung: mPlasmaVenous => mLung
   rate = Flow(Cardiac_Output, mPlasmaVenous / PlasmaVenous)
   GO:0015893
25. 08.2. Brain -> PlasmaVenous: mBrain => mPlasmaVenous
   rate = Flow_from_organ(QBrain, mBrain / Brain, Ktp_Brain)
   GO:0015893
26. 08.1. PlasmaArterial -> Brain: mPlasmaArterial => mBrain
   rate = Flow(QBrain, mPlasmaArterial / PlasmaArterial)
   GO:0015893
27. 11.2. Heart -> PlasmaVenous: mHeart => mPlasmaVenous
   rate = Flow_from_organ(QHeart, mHeart / Heart, Ktp_Heart)
   GO:0015893
28. 11.1. PlasmaArterial -> Heart: mPlasmaArterial => mHeart
   rate = Flow(QHeart, mPlasmaArterial / PlasmaArterial)
   GO:0015893
29. 10.2. Adipose -> PlasmaVenous: mAdipose => mPlasmaVenous
   rate = Flow_from_organ(QAdipose, mAdipose / Adipose, Ktp_Adipose)
   GO:0015893
30. 10.1. PlasmaArterial -> Adipose: mPlasmaArterial => mAdipose
   rate = Flow(QAdipose, mPlasmaArterial / PlasmaArterial)
   GO:0015893
31. 13.6. KidneyTubular -> UrineExternal: mKidneyTubular => mUrine
   rate = k1 * mKidneyTubular / KidneyTubular
   with k1 = 1.6
   GO:0015893
32. 03.6. IntestineLumen -> IntestineEnterocytes (Diffusion): mIntestineLumen <=> mIntestineEnterocytes
   rate = k1 * mIntestineLumen / IntestineLumen - k2 * mIntestineEnterocytes / IntestineEnterocytes
   with k1 = 0.14, k2 = 0.14
   GO:0015893, NCIT:C82333
33. 03.7. IntestineLumen -> IntestineVascular (Diffusion): mIntestineLumen <=> mIntestineVascular
   rate = k1 * mIntestineLumen / IntestineLumen - k2 * mIntestineVascular / IntestineVascular
   with k1 = 0.26, k2 = 0.26
   GO:0015893, NCIT:C82333

Rules and equations
- Remainder = ModelValue_1 * 0.3585
- QPortalVein = ModelValue_3 * 0.06
- Brain = ModelValue_1 * 0.0165
- Adipose = ModelValue_1 * 0.07
- PlasmaArterial = ModelValue_1 * 0.0125
- Lung = ModelValue_1 * 0.0073
- PortalVein = ModelValue_1 * 0.0058
- Stomach = ModelValue_1 * 0.006
- IntestineEnterocytes = ModelValue_1 * 0.0025
- KidneyTissue = ModelValue_1 * 0.0056
- IntestineVascular = ModelValue_1 * 0.0228
- KidneyTubular = ModelValue_1 * 0.0056
- QAdipose = ModelValue_3 * 0.005
- QBrain = ModelValue_3 * 0.033
- QHeart = ModelValue_3 * 0.066
- QKidney = ModelValue_3 * 0.091
- QMuscle = ModelValue_3 * 0.159
- QRemainder = ModelValue_3 * 0.411
- mgIntestineLumen = 129.16 * mIntestineLumen / IntestineLumen * Compartment_0 / 1000000
- mgBrain = 129.16 * mBrain / Brain * Compartment_9 / 1000000
- mgAdipose = 129.16 * mAdipose / Adipose * Compartment_10 / 1000000
- mgRemainder = 129.16 * mRemainder / Remainder * Compartment_3 / 1000000
- mgPortalVein = 129.16 * mPortalVein / PortalVein * Compartment_13 / 1000000
- mgUrine = 129.16 * mUrine / Urine * Compartment_5 / 1000000
- mgFeces = 129.16 * mFeces / Feces * Compartment_6 / 1000000
- mgIntestineEnterocytes = 129.16 * mIntestineEnterocytes / IntestineEnterocytes * Compartment_15 / 1000000
- mgPlasmaArterial = 129.16 * mPlasmaArterial / PlasmaArterial * Compartment_11 / 1000000
- mgLung = 129.16 * mLung / Lung * Compartment_12 / 1000000
- KidneyPlasma = ModelValue_1 * 0.0056
- mgKidneyPlasma = 129.16 * mKidneyPlasma / KidneyPlasma * Compartment_2 / 1000000
- QIntestineVascular = ModelValue_3 * 0.135
- mIntestineSum = (mIntestineEnterocytes / IntestineEnterocytes * Compartment_15 + Compartment_17 * mIntestineVascular / IntestineVascular) / (Compartment_15 + Compartment_17)
- mKidneySum = (Compartment_2 * mKidneyPlasma / KidneyPlasma + Compartment_16 * mKidneyTissue / KidneyTissue + Compartment_19 * mKidneyTubular / KidneyTubular) / (Compartment_2 + Compartment_16 + Compartment_19)
- mgKidneyTissues = 129.16 * Compartment_16 * mKidneyTissue / KidneyTissue / 1000000
- mgIntestineVascular = 129.16 * mIntestineVascular / IntestineVascular * Compartment_17 / 1000000
- QStomach = ModelValue_3 * 0.02
- mgStomachLumen = 129.16 * mStomachLumen / StomachLumen * Compartment_18 / 1000000
- QPortalVeinOut = ModelValue_35 + ModelValue_36 + ModelValue_37
- mArterialPlasma__for_kidney = mPlasmaArterial / PlasmaArterial
- mgKidneyTubular = 129.16 * Compartment_19 * mKidneyTubular / KidneyTubular / 1000000
- mgKidneyTotal = mgKidneyPlasma + mgKidneyTissues + mgKidneyTubular
- mgIntestineTotal = mgIntestineEnterocytes + mgIntestineVascular
- Liver = ModelValue_1 * 0.0549
- mgLiver = 129.16 * mLiver / Liver * Compartment_1 / 1000000
- PlasmaVenous = ModelValue_1 * 0.0375
- mgPlasmaVenous = 129.16 * mPlasmaVenous / PlasmaVenous * Compartment_4 / 1000000
- Heart = ModelValue_1 * 0.005
- mgHeart = 129.16 * mHeart / Heart * Compartment_7 / 1000000
- Muscle = ModelValue_1 * 0.384
- mgMuscle = 129.16 * mMuscle / Muscle * Compartment_8 / 1000000
- mgStomach = 129.16 * mStomach / Stomach * Compartment_14 / 1000000
- QLiverArtery = ModelValue_3 * 0.02
- QLiverOut = ModelValue_47 + ModelValue_34

Functions
- Henri_Michaelis_Menten__irreversible(substrate, Km, V) = V * substrate / (Km + substrate)
- Glomerular(S, Flow) = S * Flow
- Flow_from_organ(Q, S, Ktp) = Q * S / Ktp
- Flow(Q, S) = Q * S

Parameters
Metformin_Dose_in_Lumen_in_mg (Metformin Dose in Lumen in mg) = 1.375 mg; Body_Weight (Body Weight) = 27.5 ml; Metformin_Dose_in_Plasma_in_mg (Metformin Dose in Plasma in mg) = 0 mg; Cardiac_Output (Cardiac Output) = 838.8 ml/h; Ktp_Liver = 5.5; Ktp_Brain = 0.8; Ktp_Adipose = 0.73; Ktp_Heart = 2.50009; Ktp_Kidney = 4.5; Ktp_Muscle = 4.1; Ktp_Remainder = 0.8; Ktp_Lung = 3
Ktp_Stomach = 3.2; Ktp_IntestineVascular = 4.6; Qgfr = 20; Compartment_10 (Initial for Adipose) = 1.925; Compartment_9 (Initial for Brain) = 0.45375; Compartment_6 (Initial for Feces) = 1; Compartment_7 (Initial for Heart) = 0.1375; Compartment_15 (Initial for IntestineEnterocytes) = 0.06875; Compartment_0 (Initial for IntestineLumen) = 0.6; Compartment_17 (Initial for IntestineVascular) = 0.627; Compartment_2 (Initial for KidneyPlasma) = 0.154; Compartment_16 (Initial for KidneyTissue) = 0.154
Compartment_19 (Initial for KidneyTubular) = 0.154; Compartment_1 (Initial for Liver) = 1.50975; Compartment_12 (Initial for Lung) = 0.20075; Compartment_8 (Initial for Muscle) = 10.56; Compartment_11 (Initial for PlasmaArterial) = 0.34375; Compartment_4 (Initial for PlasmaVenous) = 1.03125; Compartment_13 (Initial for PortalVein) = 0.1595; Compartment_3 (Initial for Remainder) = 9.85875; Compartment_18 (Initial for StomachLumen) = 0.4; Compartment_14 (Initial for Stomach) = 0.165; Compartment_5 (Initial for Urine) = 1; ModelValue_1 (Initial for Body Weight) = 27.5
ModelValue_3 (Initial for Cardiac Output) = 838.8; ModelValue_0 (Initial for Metformin Dose in Lumen in mg) = 1.375; ModelValue_37 (Initial for QIntestineVascular) = 113.238; ModelValue_34 (Initial for QLiverArtery) = 16.776; ModelValue_47 (Initial for QPortalVeinOut) = 180.342; ModelValue_36 (Initial for QPortalVein) = 50.328; ModelValue_35 (Initial for QStomach) = 16.776

Initial assignments
- mPlasmaVenous = 1000000 * Metformin_Dose_in_Plasma_in_mg / (129.16 * PlasmaVenous) * PlasmaVenous
- Compartment_10 = Adipose
- Compartment_9 = Brain
- Compartment_6 = Feces
- Compartment_7 = Heart
- Compartment_15 = IntestineEnterocytes
- Compartment_0 = IntestineLumen
- Compartment_17 = IntestineVascular
- Compartment_2 = KidneyPlasma
- Compartment_16 = KidneyTissue
- Compartment_19 = KidneyTubular
- Compartment_1 = Liver
- Compartment_12 = Lung
- Compartment_8 = Muscle
- Compartment_11 = PlasmaArterial
- Compartment_4 = PlasmaVenous
- Compartment_13 = PortalVein
- Compartment_3 = Remainder
- Compartment_18 = StomachLumen
- Compartment_14 = Stomach
- Compartment_5 = Urine
- ModelValue_1 = Body_Weight
- ModelValue_3 = Cardiac_Output
- ModelValue_0 = Metformin_Dose_in_Lumen_in_mg
- ModelValue_37 = QIntestineVascular
- ModelValue_34 = QLiverArtery
- ModelValue_47 = QPortalVeinOut
- ModelValue_36 = QPortalVein
- ModelValue_35 = QStomach

Events
- Oral at 0.001: when time > 0.001, set mStomachLumen = (1000000 * ModelValue_0 / (129.16 * Compartment_18) + mStomachLumen / StomachLumen) * StomachLumen